EC 1.6.1.1: NAD(P)(+) transhydrogenase (Si-specific)

Other names: NAD(P)(+) transhydrogenase (B-specific); nicotinamide nucleotide transhydrogenase; pyridine nucleotide transhydrogenase
Class: Oxidoreductases (EC 1.-.-.-) > Acting on NADH or NADPH (EC 1.6.-.-) > With NAD(+) or NADP(+) as acceptor (EC 1.6.1.-)
Reaction catalysed:
- NAD(+) + NADPH = NADH + NADP(+)
Rhea reactions: NAD(+) + NADPH = NADH + NADP(+) (RHEA:11692)
Comments:
- The enzyme from Azotobacter vinelandii is a flavoprotein (FAD).
- The main function of this enzyme is to oxidize excess of NADPH, forming NADH that supplies electrons to the respiratory chain.
- This entry stands for enzymes that are Si-specific with respect to both NAD(+) and NADP(+) (see EC 1.6.1.3 for enzymes whose stereo specificity is not known). cf. EC 7.1.1.1.
Cofactors recorded on its proteins: FAD (95)

Swiss-Prot proteins (95 in 95 organisms):
- Aliivibrio fischeri (strain ATCC 700601 / ES114) (Vibrio fischeri): sthA (Q5E212)
- Azotobacter vinelandii: sthA (Q9XBQ9)
- Azotobacter vinelandii (strain DJ / ATCC BAA-1303): sthA (C1DR10)
- Chromohalobacter israelensis (strain ATCC BAA-138 / DSM 3043 / CIP 106854 / NCIMB 13768 / 1H11) (Chromohalobacter salexigens): sthA (Q1QX78)
- Citrobacter koseri (strain ATCC BAA-895 / CDC 4225-83 / SGSC4696): sthA (A8AKW0)
- Colwellia psychrerythraea (strain 34H / ATCC BAA-681) (Vibrio psychroerythus): sthA (Q48A14)
- Ectopseudomonas mendocina (strain ymp) (Pseudomonas mendocina): sthA (A4XSQ1)
- Enterobacter sp. (strain 638): sthA (A4WG49)
- Erwinia tasmaniensis (strain DSM 17950 / CFBP 7177 / CIP 109463 / NCPPB 4357 / Et1/99): sthA (B2VGA0)
- Escherichia coli (strain 55989 / EAEC): sthA (B7LA64)
- Escherichia coli (strain ATCC 8739 / DSM 1576 / NBRC 3972 / NCIMB 8545 / WDCM 00012 / Crooks): sthA (B1IVB6)
- Escherichia coli (strain K12 / DH10B): sthA (B1XBX3)
- Escherichia coli (strain K12 / MC4100 / BW2952): sthA (C5A0R1)
- Escherichia coli (strain K12): sthA (P27306)
- Escherichia coli (strain SE11): sthA (B6I5I0)
- Escherichia coli (strain SMS-3-5 / SECEC): sthA (B1LNS2)
- Escherichia coli (strain UTI89 / UPEC): sthA (Q1R3U7)
- Escherichia coli O127:H6 (strain E2348/69 / EPEC): sthA (B7UNU0)
- Escherichia coli O139:H28 (strain E24377A / ETEC): sthA (A7ZUI2)
- Escherichia coli O157:H7: sthA (Q8X727)
- Escherichia coli O157:H7 (strain EC4115 / EHEC): sthA (B5Z064)
- Escherichia coli O17:K52:H18 (strain UMN026 / ExPEC): sthA (B7NFR2)
- Escherichia coli O1:K1 / APEC: sthA (A1AIE2)
- Escherichia coli O45:K1 (strain S88 / ExPEC): sthA (B7MIA0)
- Escherichia coli O6:H1 (strain CFT073 / ATCC 700928 / UPEC): sthA (Q8FB93)
- Escherichia coli O6:K15:H31 (strain 536 / UPEC): sthA (Q0TA96)
- Escherichia coli O7:K1 (strain IAI39 / ExPEC): sthA (B7NU38)
- Escherichia coli O8 (strain IAI1): sthA (B7M718)
- Escherichia coli O81 (strain ED1a): sthA (B7MR55)
- Escherichia coli O9:H4 (strain HS): sthA (A8A770)
- Escherichia fergusonii (strain ATCC 35469 / DSM 13698 / CCUG 18766 / IAM 14443 / JCM 21226 / LMG 7866 / NBRC 102419 / NCTC 12128 / CDC 0568-73): sthA (B7LUN3)
- Hahella chejuensis (strain KCTC 2396): sthA (Q2SIP2)
- Hamiltonella defensa subsp. Acyrthosiphon pisum (strain 5AT): sthA (C4K3I8)
- Klebsiella pneumoniae subsp. pneumoniae (strain ATCC 700721 / MGH 78578): sthA (A6TGE6)
- Klebsiella variicola (strain 342) (Klebsiella pneumoniae): sthA (B5XZ14)
- Marinobacter nauticus (strain ATCC 700491 / DSM 11845 / VT8) (Marinobacter aquaeolei): sthA (A1U1Y5)
- Marinomonas sp. (strain MWYL1): sthA (A6VW16)
- Mycobacterium bovis (strain ATCC BAA-935 / AF2122/97): sthA (P66007)
- Mycobacterium bovis (strain BCG / Pasteur 1173P2): sthA (A1KM51)
- Mycobacterium bovis (strain BCG / Tokyo 172 / ATCC 35737 / TMC 1019): sthA (C1AFH2)
- Mycobacterium tuberculosis (strain ATCC 25177 / H37Ra): sthA (A5U665)
- Mycobacterium tuberculosis (strain ATCC 25618 / H37Rv): sthA (P9WHH5)
- Mycobacterium tuberculosis (strain CDC 1551 / Oshkosh): sthA (P9WHH4)
- Pectobacterium atrosepticum (strain SCRI 1043 / ATCC BAA-672) (Erwinia carotovora subsp. atroseptica): sthA (Q6CZB1)
- Pectobacterium carotovorum subsp. carotovorum (Erwinia carotovora subsp. carotovora): sthA (P71317)
- Photobacterium profundum (strain SS9): sthA (Q6LLT9)
- Photorhabdus laumondii subsp. laumondii (strain DSM 15139 / CIP 105565 / TT01) (Photorhabdus luminescens subsp. laumondii): sthA (Q7MBG9)
- Proteus mirabilis (strain HI4320): sthA (B4F1H1)
- Pseudomonas aeruginosa (strain ATCC 15692 / DSM 22644 / CIP 104116 / JCM 14847 / LMG 12228 / 1C / PRS 101 / PAO1): sthA (P57112)
- Pseudomonas aeruginosa (strain LESB58): sthA (B7UZU5)
- Pseudomonas aeruginosa (strain UCBPP-PA14): sthA (Q02PF5)
- Pseudomonas entomophila (strain DSM 28517 / CCUG 61470 / CECT 7985 / L48): sthA (Q1I7F0)
- Pseudomonas fluorescens: sthA (O05139)
- Pseudomonas fluorescens (strain ATCC BAA-477 / NRRL B-23932 / Pf-5): sthA (Q4KFA6)
- Pseudomonas fluorescens (strain Pf0-1): sthA (Q3K9F5)
- Pseudomonas fluorescens (strain SBW25): sthA (C3K4W1)
- Pseudomonas paraeruginosa (strain DSM 24068 / PA7) (Pseudomonas aeruginosa (strain PA7)): sthA (A6V3A6)
- Pseudomonas putida (strain ATCC 47054 / DSM 6125 / CFBP 8728 / NCIMB 11950 / KT2440): sthA (Q88KY8)
- Pseudomonas putida (strain ATCC 700007 / DSM 6899 / JCM 31910 / BCRC 17059 / LMG 24140 / F1): sthA (A5W6F5)
- Pseudomonas putida (strain GB-1): sthA (B0KH90)
- Pseudomonas putida (strain W619): sthA (B1J606)
- Pseudomonas savastanoi pv. phaseolicola (strain 1448A / Race 6) (Pseudomonas syringae pv. phaseolicola (strain 1448A / Race 6)): sthA (Q48KI8)
- Pseudomonas syringae pv. syringae (strain B728a): sthA (Q4ZV77)
- Pseudomonas syringae pv. tomato (strain ATCC BAA-871 / DC3000): sthA (Q884I6)
- Salmonella choleraesuis (strain SC-B67): sthA (Q57H91)
- Salmonella enteritidis PT4 (strain P125109): sthA (B5QXQ7)
- Salmonella gallinarum (strain 287/91 / NCTC 13346): sthA (B5REZ6)
- Salmonella paratyphi A (strain AKU_12601): sthA (B5BJN6)
- Salmonella paratyphi A (strain ATCC 9150 / SARB42): sthA (Q5PK71)
- Salmonella paratyphi B (strain ATCC BAA-1250 / SPB7): sthA (A9N0H2)
- Salmonella paratyphi C (strain RKS4594): sthA (C0Q478)
- Salmonella typhi: sthA (P66009)
- Salmonella typhimurium (strain LT2 / SGSC1412 / ATCC 700720): sthA (P66008)
- Serratia proteamaculans (strain 568): sthA (A8GL77)
- Shigella boydii serotype 18 (strain CDC 3083-94 / BS512): sthA (B2TWF7)
- Shigella flexneri: sthA (Q83MI1)
- Sodalis glossinidius (strain morsitans): sthA (Q2NQZ3)
- Stutzerimonas stutzeri (strain A1501) (Pseudomonas stutzeri): sthA (A4VMU6)
- Vibrio atlanticus (strain LGP32) (Vibrio splendidus (strain Mel32)): sthA (B7VM91)
- Vibrio cholerae serotype O1 (strain ATCC 39315 / El Tor Inaba N16961): sthA (P50529)
- Vibrio cholerae serotype O1 (strain ATCC 39541 / Classical Ogawa 395 / O395): sthA (A5F4K5)
- Vibrio cholerae serotype O1 (strain M66-2): sthA (C3LPZ2)
- Vibrio parahaemolyticus serotype O3:K6 (strain RIMD 2210633): sthA (Q87KN5)
- Vibrio vulnificus (strain CMCP6): sthA (Q8DD46)
- Vibrio vulnificus (strain YJ016): sthA (Q7MQ83)
- Yersinia enterocolitica serotype O:8 / biotype 1B (strain NCTC 13174 / 8081): sthA (A1JI37)
- Yersinia pestis: sthA (Q8ZA97)
- Yersinia pestis (strain Pestoides F): sthA (A4TRG4)
- Yersinia pestis bv. Antiqua (strain Angola): sthA (A9R6N5)
- Yersinia pestis bv. Antiqua (strain Antiqua): sthA (Q1CBU5)
- Yersinia pestis bv. Antiqua (strain Nepal516): sthA (Q1CNP4)
- Yersinia pseudotuberculosis serotype I (strain IP32953): sthA (Q66G61)
- Yersinia pseudotuberculosis serotype IB (strain PB1/+): sthA (B2JZF3)
- Yersinia pseudotuberculosis serotype O:1b (strain IP 31758): sthA (A7FD10)
- Yersinia pseudotuberculosis serotype O:3 (strain YPIII): sthA (B1JQ50)
